Regulon: TrpR regulon
Organism: Shewanella sp MR-4
Source: RegPrecise 3
Regulator type: Transcription factor
Regulation mode: repressor
Size: 3 genes in 2 operons
Method: comparative genomics reconstruction; positions are relative to the first gene's start codon
Biological process: Aromatic amino acid metabolism
Effector: Tryptophan
Regulator family: TrpR
Regulator locus tag: Shewmr4_1135
Regulog: TrpR - Shewanellaceae

Regulated operons:
Operon aroF-tyrA
  Site: TGTAATGGTGTAGCATTACA at -120 (score 6.7)
  aroF (Shewmr4_2834): 2-keto-3-deoxy-D-arabino-heptulosonate-7-phosphate synthase (EC 2.5.1.54)
  tyrA (Shewmr4_2833): Chorismate mutase I (EC 5.4.99.5) / Cyclohexadienyl dehydrogenase (EC 1.3.1.12)(EC 1.3.1.43)
Operon trpR
  Site: TGTAATGCTTAAACAATACT at -32 (score 5.9)
  trpR (Shewmr4_1135): Trp operon repressor
